EC 1.17.4.2: ribonucleoside-triphosphate reductase (BRENDA) (part 2 of 3)
Reaction: 2'-deoxyribonucleoside triphosphate + thioredoxin disulfide + H2O = ribonucleoside triphosphate + thioredoxin

Suto, R.K.; Whalen, M.A.; Finke, R.G. Adenosylcobalamin-dependent ribonucleoside triphosphate reductase from Lactobacillus leichmannii. Rapid, improved purification involving dGTP-based affinity chromatography plus biophysical characterization studies demonstrating enhanced, crystallographic level purity (1999), Prep. Biochem. Biotechnol., 29, 273-309.
Organisms: Lactobacillus leichmannii
Natural substrates and products: ribonucleoside triphosphate + reduced thioredoxin + H2O <=> 2'-deoxyribonucleoside triphosphate + oxidized thioredoxin + H2O
Substrates and products: ATP + reduced thioredoxin -> dATP + oxidized thioredoxin + H2O; ribonucleoside triphosphate + reduced thioredoxin <=> 2'-deoxyribonucleoside triphosphate + oxidized thioredoxin + H2O; UTP + reduced thioredoxin -> dUTP + oxidized thioredoxin + H2O
Cofactors: coenzyme B12 (adenosylcobalamin)
Activators (+): 5'-deoxyadenosylcobalamin
kcat: 0.00367 s-1 for CTP; 0.0145 s-1 for ATP; 0.0158 s-1 for UTP; 0.0183 s-1 for CTP; 0.0233 s-1 for CTP; 0.03 s-1 for CTP
Molecular weight: 81800 Da (MALDI-TOF mass spectrometry); 81850 Da (predicted molecular weight based on the predicted amino acid sequence from the sequenced gene)
Cloning: overexpressed in Escherichia coli
Names used: RTPR

Chabes, A.; Domkin, V.; Larsson, G.; Liu, A.; Graslund, A.; Wijmenga, S.; Thelander, L.; Proc. Natl. Acad. Sci. USA 97, 2474-2479 (2000) Yeast ribonucleotide reductase has a heterodimeric iron-radical-containing subunit
Organisms: Saccharomyces cerevisiae
Natural substrates and products: ribonucleoside triphosphate + reduced thioredoxin + H2O <=> 2'-deoxyribonucleoside triphosphate + oxidized thioredoxin + H2O
Substrates and products: ribonucleoside triphosphate + reduced thioredoxin <=> 2'-deoxyribonucleoside triphosphate + oxidized thioredoxin + H2O
Names used: RNR

Hoegbom, M.; Huque, Y.; Sjoeberg, B.M.; Nordlund, P.; Biochemistry 41, 1381-1389 (2002) Crystal structure of the di-iron/radical protein of ribonucleotide reductase from Corynebacterium ammoniagenes
Organisms: Corynebacterium ammoniagenes
Natural substrates and products: ribonucleoside triphosphate + reduced thioredoxin + H2O <=> 2'-deoxyribonucleoside triphosphate + oxidized thioredoxin + H2O
Substrates and products: ATP + reduced thioredoxin -> dATP + oxidized thioredoxin + H2O; CTP + reduced thioredoxin -> dCTP + oxidized thioredoxin + H2O; GTP + reduced thioredoxin -> dGTP + oxidized thioredoxin + H2O; ribonucleoside triphosphate + reduced thioredoxin <=> 2'-deoxyribonucleoside triphosphate + oxidized thioredoxin + H2O; UTP + reduced thioredoxin -> dUTP + oxidized thioredoxin + H2O
Names used: RNR

Chen, D.; Abend, A.; Stubbe, J.; Frey, P.A. Epimerization at carbon-5' of (5'R)-[5'-2H]adenosylcobalamin by ribonucleoside triphosphate reductase: cysteine 408-independent cleavage of the Co-C5'-bond (2003), Biochemistry, 42, 4578-4584.
Organisms: Lactobacillus leichmannii
Substrates and products: the enzyme also catalyzes the exchange of the C5'-hydrogens of adenosylcobalamin with solvent hydrogen, epimerization of the (5'S)-[5'-2H1]- and (5'R)-[5'-2H1]-isotopomers of adenosylcobalamin
Activators (+): dGTP (both epimerization and 5'-hydrogen exchange reactions are stimulated by the allosteric effector)
Variants: C408A (only wild-type enzyme catalyzes epimerization of the (5'S)-[5'-2H1]- and (5'R)-[5'-2H1]-isotopomers of adenosylcobalamin, no activity of mutant enzyme); C408S (only wild-type enzyme catalyzes epimerization of the (5'S)-[5'-2H1]- and (5'R)-[5'-2H1]-isotopomers of adenosylcobalamin, no activity of mutant enzyme)
Names used: ribonucleoside triphosphate reductase; RTPR

Torrents, E.; Poplawski, A.; Sjoberg, B.M. Two proteins mediate class II ribonucleotide reductase activity in Pseudomonas aeruginosa: expression and transcriptional analysis of the aerobic enzymes (2005), J. Biol. Chem., 280, 16571-16578.
Organisms: Pseudomonas aeruginosa
Natural substrates and products: the two-component class II RNR is primarily used for DNA repair and/or possibly DNA replication at low oxygen tension. It can support bacterial growth in the absence of class I RNR activity
Substrates and products: CTP + reduced thioredoxin -> dCTP + thioredoxin disulfide + H2O
Source tissue: exponentialy grown cells predominantly express class I enzyme compared with class II enzyme, activity in stationary phase cells
Subunits: the enzyme is encoded by two consecutive open reading frames denated nrdJa and nrdJb and separated by 16 bp. The presence of both NrdJa and NrdJb subunits is absolutely essential for enzyme activity
Names used: class II RNR

Larsson, K.M.; Jordan, A.; Eliasson, R.; Reichard, P.; Logan, D.T.; Nordlund, P. Structural mechanism of allosteric substrate specificity regulation in a ribonucleotide reductase (2004), Nat. Struct. Mol. Biol., 11, 1142-1149.
Organisms: Thermotoga maritima
Crystal structure: enzyme in complex with dATP, DTTP, dGTP, dTTP-GDP, dGTP-ADP, dATP-CDP or dATP-UDP
Names used: class II ribonucleotide reductase

Logan, D.T.; Mulliez, E.; Larsson, K.M.; Bodevin, S.; Atta, M.; Garnaud, P.E.; Sj๖berg, B.M.; Fontecave, M. A metal-binding site in the catalytic subunit of anaerobic ribonucleotide reductase (2003), Proc. Natl. Acad. Sci. USA, 100, 3826-3831.
Organisms: Escherichia coli, Escherichia coli JM109
Protein: JM109 [Escherichia coli, Escherichia coli JM109]
Substrates and products: CTP + reduced thioredoxin -> dCTP + thioredoxin disulfide + H2O [Escherichia coli, Escherichia coli JM109]
Variants: C644A (mutant enzyme is devoid of significant activity) [Escherichia coli]; C647A (mutant enzyme displays 2% of wild-type activity) [Escherichia coli]; C662A (mutant enzyme is devoid of significant activity) [Escherichia coli]; C665A (mutant enzyme is devoid of significant activity) [Escherichia coli]
Purification: wild-type and mutant enzymes [Escherichia coli]
Names used: class III RNR [Escherichia coli]

Liu, X.; Zhou, B.; Xue, L.; Shih, J.; Tye, K.; Qi, C.; Yen, Y. The ribonucleotide reductase subunit M2B subcellular localization and functional importance for DNA replication in physiological growth of KB cells (2005), Biochem. Pharmacol., 70, 1288-1297.
Organisms: Homo sapiens
Natural substrates and products: p53-dependent small enzyme subunit M2B may play an important role for initiating DNA replication in normal growth
Localisation: cytoplasm (in response to DNA replication, subunit M2B redistributes from the cytoplasm to the nucleus); nucleus (in response to DNA replication, subunit M2B redistributes from the cytoplasm to the nucleus)
Source tissue: KB cell (oropharyngeal epidermal carcinoma cell line. At G1/S phase transition, level of p53-dependent small enzyme subunit M2B increases to maximum levles, and decreases with DNA synthesis. In response to DNA replication, subunit M2B redistributes from the cytoplasm to the nucleus earlier than small subunit M2)

Lin, Z.P.; Belcourt, M.F.; Carbone, R.; Eaton, J.S.; Penketh, P.G.; Shadel, G.S.; Cory, J.G.; Sartorelli, A.C. Excess ribonucleotide reductase R2 subunits coordinate the S phase checkpoint to facilitate DNA damage repair and recovery from replication stress (2007), Biochem. Pharmacol., 73, 760-772.
Organisms: Homo sapiens
Source tissue: HCT-116 cell (colon cancer cell. Cell line expresses subunit R2 in excess resulting in protection against DNA damage and replication stress)
Variants: in p53null cells, siRNA-mediated knockdown of about 80% of R2 subunits has no effect on proliferative growth but results in enhanced accumulation of gamma-H2Ax and delayed recovery from DNA lesions inflicted by exposure to cisplatin and Triapine. Level of R1 subunits is limiting since depletion of the R1 subunit directly activates the S phase checkpoint due to replication stress

Madlener, S.; Illmer, C.; Horvath, Z.; Saiko, P.; Losert, A.; Herbacek, I.; Grusch, M.; Elford, H.L.; Krupitza, G.; Bernhaus, A.; Fritzer-Szekeres, M.; Szekeres, T. Gallic acid inhibits ribonucleotide reductase and cyclooxygenases in human HL-60 promyelocytic leukemia cells (2007), Cancer Lett., 245, 156-162.
Organisms: Homo sapiens
Inhibitors (-): gallic acid (inhibition of enzyme activity and induction of dose-dependent apoptosis and attenuated progression from G0/G1 to S phase of cells cycle. Highly synergistic effects of simultaneous treatment of cells with gallic acid and enzyme inhibitor N',3,4,5-tetrahydroxybenzenecarboximidamide); N',3,4,5-tetrahydroxybenzenecarboximidamide (i.e. trimidox, highly synergistic effects of simultaneous treatment of cells with inhibitors gallic acid and trimidox)
Source tissue: HL-60 cell (promyelocytic leukemia cells)

Camier, S.; Ma, E.; Leroy, C.; Pruvost, A.; Toledano, M.; Marsolier-Kergoat, M.C. Visualization of ribonucleotide reductase catalytic oxidation establishes thioredoxins as its major reductants in yeast (2007), Free Radic. Biol. Med., 42, 1008-1016.
Organisms: Saccharomyces cerevisiae
Variants: cell lacking thioredoxins exhibit an elongated S phase and accumulate subunit R1 in its oxidized form. Cells also contain significantly decreased deoxyribonucleotide levels during the S phase. Overexpressing subunit R1 in these cells increases both the amount of R1 reduced form and the concentrations of deoxyribonucleotides and accelerates DNA replication

Pham, D.Q.; Kos, P.J.; Mayo, J.J.; Winzerling, J.J. Regulation of the ribonucleotide reductase small subunit (R2) in the yellow fever mosquito, Aedes aegypti (2006), Gene, 372, 182-190.
Organisms: Aedes aegypti
Source tissue: fat body (significant induction of subunit R2 following blood feeding); ovary (higest expression of subunit R2 in ovary of blood-fed or sugar-fed animals. Significant induction following blood feeding)
Cloning: subunit R2

Hakansson, P.; Hofer, A.; Thelander, L. Regulation of mammalian ribonucleotide reduction and dNTP pools after DNA damage and in resting cells (2006), J. Biol. Chem., 281, 7834-7841.
Organisms: Mus musculus
Source tissue: BALB/3T3 cell (fibroblast cell, non-dividing cells expressing enzyme subunit p53R2, but not sunit R2 protein, have reduced dNTP levels if exposed to the enzyme--specific inhibitor hydroxyurea. After DNA damage, a slow, up to 4fold increase in p53R2 expression leads to 3fold increase in dNTP pools in G0/G1 cells)

Wang, C.; Liu, Z. Arabidopsis ribonucleotide reductases are critical for cell cycle progression, DNA damage repair, and plant development (2006), Plant Cell, 18, 350-365.
Organisms: Arabidopsis thaliana
Protein: RNR2B (P0DKH2) (subunit R2 isoforms TSO2 and RNR2A; RNR2B (P0DKH2): subunit R2 isoform RNR2B)
Source tissue: flower (subunit R2 isoforms TSO2 and RNR2A); leaf (cauline leaf, subunit R2 isoforms TSO2 and RNR2A); expression of subunit isoform RNR2B in all tissues tested, but at low level; root (subunit R2 isoform TSO2); rosette (subunit R2 isoforms TSO2 and RNR2A); stem (subunit R2 isoforms TSO2 and RNR2A)
Variants: mutants in subunit R2 isoform tso2 show reduced deoxyribonucleotide triphosphate levels and developmental defects including callus-like floral organs and fasciated shoot apical stems. R2 isoforms tso2 single and tso2/rnr2a double mutants are more sensitive to UV-C light and double mutant seedlings exhibit increased DNA damage, massive programmed cell death, and release of transcriptional gene silencing

Garton, S.; Knight, H.; Warren, G.J.; Knight, M.R.; Thorlby, G.J. crinkled leaves 8 - A mutation in the large subunit of ribonucleotide reductase - leads to defects in leaf development and chloroplast division in Arabidopsis thaliana (2007), Plant J., 50, 118-127.
Organisms: Arabidopsis thaliana
Variants: mutation cls8, i.e. crinkled leaves8, is a mutant of the large subunit R1 of ribonucleotide reductase. the mutation leads to abnormal leaf and flower morphology, reduced root growth and bleache leaf sections. Levels of dTTP and dATP are significantly reduced

Yau, S.; Wachsman, J.T. The Bacillus megaterium ribonucleotide reductase: evidence for a B 12 coenzyme requirement (1973), Mol. Cell. Biochem., 1, 101-105.
Organisms: Priestia megaterium, Priestia megaterium KM / ATCC 13632
Substrates and products: CDP + reduced dithiothreitol -> dCDP + oxidized dithiothreitol + H2O [Priestia megaterium, Priestia megaterium KM / ATCC 13632]
Cofactors: coenzyme B12 (required) [Priestia megaterium]
Metals and ions: Mg2+ (required) [Priestia megaterium]
Activators (+): ATP (required) [Priestia megaterium]
Inhibitors (-): Hydroxyurea (20 mM, 20% inhibition) [Priestia megaterium]

Sigmond, J.; Kamphuis, J.A.; Laan, A.C.; Hoebe, E.K.; Bergman, A.M.; Peters, G.J. The synergistic interaction of gemcitabine and cytosine arabinoside with the ribonucleotide reductase inhibitor triapine is schedule dependent (2007), Biochem. Pharmacol., 73, 1548-1557.
Organisms: Homo sapiens
Inhibitors (-): gemcitabine; no enzyme inhibition by arabinoside cytosine; triapine (i.e. 3-AP, triapine enhances the cytotoxicity of gemcitabine and arabinoside cytosine in four non-small-cell-lung-cancer cell lines, e.g. in SW1573 cells, but not in H460 cells, multiple-drug-effect analysis, overview)
Source tissue: A-549 cell; RNR expression in small cell lung cancer cell lines, overview; NCI-H292 cell; NCI-H460 cell; SW-1573 cell
Subunits: tetramer (RNR is a tetramer consisting of two non-identical homodimers. The two identical M2 subunits regulate the substrate specificity of the enzyme, while the other two identical M1 subunits are responsible for the activity by binding the ribonucleotides and allosteric effectors)
Names used: RNR

Cerqueira, N.M.; Fernandes, P.A.; Ramos, M.J. Understanding ribonucleotide reductase inactivation by gemcitabine (2007), Chemistry, 13, 8507-8515.
Organisms: Escherichia coli
Inhibitors (-): gemcitabine (i.e. 2',2'-difluoro-2'-deoxycytidine, dFdC, a deoxycytidine analogue, very active drug against solid tumors, the RNR inactivation is reductant-dependent for R1 subunit, but reductant-independent for the R2 subunit, R1 inactivation is the most favorable mechanism responsible for the drug's cytotoxicity, overview, binding and inhibition mechanism including the formation of a Cys225-Cys462 disulfide bridge, detailed overview)
Ki: inhibition kinetics with gemcitabine
Names used: ribonucleotide diphosphate reductase class Ia; ribonucleotide diphosphate reductase; RNR; RNR class Ia

Saiko, P.; Ozsvar-Kozma, M.; Bernhaus, A.; Jaschke, M.; Graser, G.; Lackner, A.; Grusch, M.; Horvath, Z.; Madlener, S.; Krupitza, G.; Handler, N.; Erker, T.; Jaeger, W.; Fritzer-Szekeres, M.; Szekeres, T. N-hydroxy-N-(3,4,5-trimethoxyphenyl)-3,4,5-trimethoxy-benzamidine, a novel resveratrol analog, inhibits ribonucleotide reductase in HL-60 human promyelocytic leukemia cells: synergistic antitumor activity with arabinofuranosylcytosine (2007), Int. J. Oncol., 31, 1261-1266.
Organisms: Homo sapiens
Inhibitors (-): N-hydroxy-N'-(3,4,5-trimethoxyphenyl)-3,4,5-trimethoxybenzamidine (a resveratrol analogue, inhibits the enzyme in HL-60 cells showing synergistic effects with arabinofuranosylcytosine in antitumor activity, overview)
Source tissue: HL-60 cell; promyelocytic leukemia cell

Roca, I.; Ballana, E.; Panosa, A.; Torrents, E.; Gibert, I. Fumarate and nitrate reduction (FNR) dependent activation of the Escherichia coli anaerobic ribonucleotide reductase nrdDG promoter (2008), Int. Microbiol., 11, 49-56.
Organisms: Escherichia coli K-12
Natural substrates and products: the anaerobic ribonucleotide reductase of Escherichia coli is an essential enzyme required to supply the building blocks for DNA synthesis
Variants: fnr and arcA mutant strains are constructed by introducing the indicated mutation into strain IG40 by P1 transduction followed by selection for the appropriate drug resistance
Cloning: the nrdDG promoter regulates transcriptional expression of the anaerobic ribonucleotide reductase of Escherichia coli, binding of the pleiotropic FNR, fumarate and nitrate reduction, transcriptional regulator to the nrdDG promoter region affects the transcription, the upstream FNR-2 site is essential for anaerobic activation of the nrdDG promoter. Although the FNR-1 site is not absolutely required, it allows maximal expression of this promoter, overview

Odenike, O.M.; Larson, R.A.; Gajria, D.; Dolan, M.E.; Delaney, S.M.; Karrison, T.G.; Ratain, M.J.; Stock, W. Phase I study of the ribonucleotide reductase inhibitor 3-aminopyridine-2-carboxaldehyde-thiosemicarbazone (3-AP) in combination with high dose cytarabine in patients with advanced myeloid leukemia (2008), Invest. New Drugs, 26, 233-239.
Organisms: Homo sapiens
Protein: patients with advanced myeloid leukemia
Inhibitors (-): 3-aminopyridine-2-carboxaldehyde-thiosemicarbazone (i.e. 3-AP, phase I study in combination with high dose cytarabine in patients with advanced myeloid leukemia, resulting in enhanced cytarabine cytotoxicity with possible methemoglobinemia, overview)

Gojo, I.; Tidwell, M.L.; Greer, J.; Takebe, N.; Seiter, K.; Pochron, M.F.; Johnson, B.; Sznol, M.; Karp, J.E. Phase I and pharmacokinetic study of triapine, a potent ribonucleotide reductase inhibitor, in adults with advanced hematologic malignancies (2007), Leuk. Res., 31, 1165-1173.
Organisms: Homo sapiens
Natural substrates and products: ribonucleoside triphosphate + thioredoxin -> 2'-deoxyribonucleoside triphosphate + thioredoxin disulfide + H2O
Cofactors: thioredoxin
Inhibitors (-): triapine (a potent ribonucleotide reductase inhibitor, phase I and pharmacokinetic study in adults with advanced hematologic malignancies, detailed overview)
Subunits: tetramer (alpha2beta2 heterodimer with a regulatory, nucleotide binding site M1 subunit, and an inducible, catalytic M2 subunit which contains non-heme iron and a tyrosyl free radical, that are required for the enzymatic reduction of ribonucleotides)
Names used: ribonucleotide reductase

Karp, J.E.; Giles, F.J.; Gojo, I.; Morris, L.; Greer, J.; Johnson, B.; Thein, M.; Sznol, M.; Low, J. A phase I study of the novel ribonucleotide reductase inhibitor 3-aminopyridine-2-carboxaldehyde thiosemicarbazone (3-AP, Triapine) in combination with the nucleoside analog fludarabine for patients with refractory acute leukemias and aggressive myeloprol (2008), Leuk. Res., 32, 71-77.
Organisms: Homo sapiens
Inhibitors (-): 3-aminopyridine-2-carboxaldehyde thiosemicarbazone i.e.3-AP or triapine, in combination with the nucleoside analog fludarabine for patients with refractory acute leukemias and aggressive myeloprol, phase I study, detailed overview, the inhibitor inhibits the M2 subunit, and depletes intracellular deoxyribonculeotide pools, especially dATP; Hydroxyurea inhibits the M2 subunit
Subunits: tetramer 2 * M1-subunit + 2 * M2-subunit
Organism: adults with refractory acute leukemias and aggressive myeloproliferative disorders, MPD

Saiko, P.; Pemberger, M.; Horvath, Z.; Savinc, I.; Grusch, M.; Handler, N.; Erker, T.; Jaeger, W.; Fritzer-Szekeres, M.; Szekeres, T. Novel resveratrol analogs induce apoptosis and cause cell cycle arrest in HT29 human colon cancer cells: inhibition of ribonucleotide reductase activity (2008), Oncol. Rep., 19, 1621-1626.
Organisms: Homo sapiens
Natural substrates and products: the enzyme produces deoxyribonucleotide triphosphates, dNTPs
Inhibitors (-): 3,3',4,4',5,5'-hexahydroxy-trans-stilbene (i.e. M8, a resveratrol analogue, inhibits the enzyme and causes an imbalance of intracellular dNTP pools, the dATP pool is eliminated, while the dCTP and dTTP pools are enlarged. M8 leads to complete growth inhibition of HT-29 cells at 0.015 mM within 7 days, overview)
Source tissue: colonic cancer cell; HT-29 cell

Lohman, G.J.; Gerfen, G.J.; Stubbe, J. Inactivation of Lactobacillus leichmannii ribonucleotide reductase by 2,2-difluoro-2-deoxycytidine 5-triphosphate: adenosylcobalamin destruction and formation of a nucleotide-based radical (2010), Biochemistry, 49, 1396-1403.
Organisms: Lactobacillus leichmannii
Natural substrates and products: RTPR catalyzes the conversion of nucleoside triphosphates to deoxynucleotides requiring adenosylcobalamin as a cofactor, model of reaction mechanism, overview
Substrates and products: dATP + adenosylcobalamin -> ?
Cofactors: adenosylcobalamin
Metals and ions: Co2+ (enzyme requires adenosylcobalamin as a cofactor, the Co ion is involved in the reaction)
Inhibitors (-): 2',2'-difluoro-2'-deoxycytidine 5'-triphosphate (complete inactivation of the enzyme by 1 equiv of 2',2'-difluoro-2'-deoxyCTP, F2CTP, in about 2 min proceeding via alkylation by the sugar of F2CTP and AdoCbl destruction. 0.47 equiv of a sugar moiety is covalently bound to RNR and 0.25 equiv of a cobalt(III) corrin is tightly associated, likely through a covalent interaction with C419 (Co-S) in the active site of RNR. Analysis of the relationship of the nonalkylative pathway for RNR inactivation relative to the alkylative pathway, overview)
pH optimum: 7.5 (assay at)
Temperature optimum: 37 °C (assay at)
Names used: class II RNR

Lohman, G.J.; Stubbe, J. Inactivation of Lactobacillus leichmannii ribonucleotide reductase by 2',2'-difluoro-2'-deoxycytidine 5'-triphosphate: covalent modification (2010), Biochemistry, 49, 1404-1417.
Organisms: Lactobacillus leichmannii
Natural substrates and products: RTPR catalyzes the conversion of nucleoside triphosphates to deoxynucleotides using adenosylcobalamin as a cofactor
Substrates and products: CTP + adenosylcobalamin -> ?
Cofactors: adenosylcobalamin
Inhibitors (-): 2',2'-difluoro-2'-deoxycytidine 5'-triphosphate (F2CTP, a clinically used anti-cancer drug, synthesis, overview. Causes rapid enzyme inactivation through covalent modification, mechanism of inactivation, analysis by mass spectrometry and radio- or deuterium-labeled compounds, overview. C119 is involved in the reaction); 2'-chloro-2'-deoxy-UTP
Variants: C119S (site-directed mutagenesis)
Subunits: monomer (1 * 76000)
Molecular weight: 76000 Da
pH optimum: 7.5 (assay at)
Temperature optimum: 37 °C (assay at)
Names used: class II RNR; nucleoside triphosphate reductase; ribonucleotide reductase; RNR; RTPR

Holmgren, A.; Sengupta, R. The use of thiols by ribonucleotide reductase (2010), Free Radic. Biol. Med., 49, 1617-1628.
Organisms: Escherichia coli, Mus musculus, Tequatrovirus T4
Natural substrates and products: class II RNRs convert nucleoside triphosphates and nucleoside 5'-diphosphates, see also EC 1.17.4.1, to the correspondent 2'-deoxy products, overview [Escherichia coli]; class II RNRs convert nucleoside triphosphates and nucleoside 5'-diphosphates, see also EC 1.17.4.1, to the correspondent 2'deoxy products, overview [Mus musculus]; nucleoside 5'-triphosphate + formate -> 2'-deoxynucleoside 5'-triphosphate + H2O (class III RNR) [Escherichia coli, Tequatrovirus T4]; nucleoside 5'-triphosphate + thioredoxin -> 2'-deoxynucleoside 5'-triphosphate + thioredoxin disulfide + H2O (class II RNRs) [Mus musculus, Escherichia coli]
Substrates and products: the class II RNR also uses nucleoside 5'-diphosphate as substrate [Mus musculus, Escherichia coli]
Cofactors: 5'-deoxyadenosylcobalamin (class II enzymes) [Mus musculus, Escherichia coli]; Cobalamin (class II enzymes) [Mus musculus, Escherichia coli]; cofactor specificity and binding, role in reaction, overview [Mus musculus, Escherichia coli]; the class III enzymes contain 4Fe-4S clusters in the small beta-subunit. Cofactor specificity and binding, role in reaction, overview [Escherichia coli, Tequatrovirus T4]; S-adenosyl-L-methionine [Escherichia coli, Tequatrovirus T4]; thioredoxin [Escherichia coli]; thioredoxin (class II enzymes) [Mus musculus]
Metals and ions: Co2+ (class II enzymes contain cobalamin as cofactor) [Mus musculus, Escherichia coli]; Fe2+ (the class III enzymes contain 4Fe-4S clusters in the small beta-subunit) [Escherichia coli, Tequatrovirus T4]
Inhibitors (-): caracemide [Escherichia coli, Mus musculus, Tequatrovirus T4]; chlorambucil [Escherichia coli, Mus musculus, Tequatrovirus T4]; cisplatin [Escherichia coli, Mus musculus, Tequatrovirus T4]; Co2+ (RNR activity chelates with copper leading to inactivation) [Escherichia coli, Mus musculus, Tequatrovirus T4]
Function: Cys290 in class III from bacteriophage T4 are the conserved cysteine residues that are the sites for generation of the thiyl radical [Tequatrovirus T4]; the class II RNR reaction involves deoxyadenosyl or cysteinyl radicals and is independent of oxygen. The thiyl radical in class II RNR is believed to be generated directly at the active site using the cofactor 5'-deoxyadenosylcobalamin [Mus musculus, Escherichia coli]; the class III RNR reaction involves deoxyadenosyl, glycyl, or cysteinyl radicals and requires anaerobic conditions [Escherichia coli]; physiological function (during anaerobic growth, Escherichia coli depends on a class III RNR for the synthesis of deoxyribonucleotides) [Escherichia coli]
Subunits: monomer or dimer (alpha or alpha2, class II RNRs) [Mus musculus, Escherichia coli]; structure comparisons of classI-III RNRs, model for the subunit organization of RNRs, overview [Mus musculus, Escherichia coli, Tequatrovirus T4]; tetramer (alpha2beta2, class III RNRs) [Escherichia coli, Tequatrovirus T4]
Names used: class II RNR (cf. EC 1.17.4.1) [Mus musculus, Escherichia coli]; class III RNR [Escherichia coli, Tequatrovirus T4]

Pontarin, G.; Ferraro, P.; Rampazzo, C.; Kollberg, G.; Holme, E.; Reichard, P.; Bianchi, V. Deoxyribonucleotide metabolism in cycling and resting human fibroblasts with a missense mutation in p53R2, a subunit of ribonucleotide reductase (2011), J. Biol. Chem., 286, 11132-11140.
Organisms: Homo sapiens
Protein: isozymes R2 and p53R2
Function: cycling fibroblasts from a patient with a lethal mutation in p53R2 contain a normal amount of mtDNA and show normal growth, ribonucleotide reduction, and deoxynucleoside triphosphate (dNTP) pools. However, when made quiescent by prolonged serum starvation the mutant cells strongly down-regulate ribonucleotide reduction, decrease their dCTP and dGTP pools, and virtually abolish the catabolism of dCTP in substrate cycles. mtDNA is not affected; physiological function (the enzyme is involved in ribonucleotide reduction, that provides deoxynucleotides for nuclear and mitochondrial DNA replication and DNA repair)
Source tissue: fibroblast (isozymes R2 and p53R2)
Variants: isolation of a p53R2 mutant from skin fibroblasts, quiescent p53R2 mutant cells contain more isozyme R2, incorporate more BrdU into cell nuclei, and synthesize more DNA from dTMP than matched controls
Subunits: dimer (both subunits are required for catalytic activity)
Cloning: gene encoding p53R2 genotyping, real-time RT-PCR expression analysis

Logan, D. Closing the circle on ribonucleotide reductases (2011), Nat. Struct. Mol. Biol., 18, 251-253.
Organisms: Escherichia coli, Pseudomonas aeruginosa, Salmonella enterica subsp. enterica serovar Typhimurium
Natural substrates and products: nucleoside 5'-triphosphate + thioredoxin -> 2'-deoxynucleoside 5'-triphosphate + thioredoxin disulfide + H2O (class III RNR) [Salmonella enterica subsp. enterica serovar Typhimurium, Escherichia coli, Pseudomonas aeruginosa]
Substrates and products: In class II a tyrosine radical is generated directly on alpha or alpha2 by cleavage of adenosylcobalamin. In class III a glycyl radical is generated on alpha2 when a radical SAM protein cleaves S-adenosylmethionine. In both cases, the radical is channeled to a cysteine in the active site of the alpha subunit to initiate catalysis [Salmonella enterica subsp. enterica serovar Typhimurium, Escherichia coli, Pseudomonas aeruginosa]
Function: RNRs are allosterically regulated on two levels, overall activity and substrate specificity. The substrate specificity is regulated by the binding of dNTPs to the specificity site, ATP and dATP upregulate the reduction of CDP and UDP, whereas dTTP upregulates GDP reduction and dGTP increases the rate of ADP reduction. This regulation is essential to maintain balanced dNTP pools for DNA synthesis and repairI [Salmonella enterica subsp. enterica serovar Typhimurium, Escherichia coli, Pseudomonas aeruginosa]
Subunits: monomer or dimer (class II enzymes show a monomeric or dimeric structure) [Escherichia coli]; structures of the active holoenzymes of class I-III RNRs, structure comparisons, overview [Salmonella enterica subsp. enterica serovar Typhimurium, Escherichia coli, Pseudomonas aeruginosa]
Names used: class III RNR [Salmonella enterica subsp. enterica serovar Typhimurium, Escherichia coli, Pseudomonas aeruginosa]

Ylikallio, E.; Page, J.L.; Xu, X.; Lampinen, M.; Bepler, G.; Ide, T.; Tyynismaa, H.; Weiss, R.S.; Suomalainen, A. Ribonucleotide reductase is not limiting for mitochondrial DNA copy number in mice (2010), Nucleic Acids Res., 38, 8208-8218.
Organisms: Mus musculus
Function: metabolism (RNR is the rate-limiting enzyme in deoxyribonucleoside triphosphate, dNTP, biosynthesis); high-level overexpression of RNR subunits, Rrm1, Rrm2 and p53R2, separately or in different combinations, in mice does not result in mtDNA copy number elevation. Instead, simultaneous expression of two RNR subunits leads to imbalanced dNTP pools and progressive mtDNA depletion in the skeletal muscle, without mtDNA mutagenesis, overview; physiological function (RNR is the rate-limiting enzyme in deoxyribonucleoside triphosphate, dNTP, biosynthesis, with important roles in nuclear genome maintenance. RNR is also essential for maintenance of mitochondrial DNA in mammals)
Expression: down-regulated (endogenous RNR transcripts are downregulated in response to large increases of mtDNA in mice, which is indicative of nuclear-mitochondrial crosstalk with regard to mtDNA copy number)
Variants: generation of RNR transgenic mice expressing one or more subunits of RNR, phenotypes, overview
Cloning: high-level overexpression of RNR subunits, Rrm1, Rrm2 and p53R2, separately or in different combinations, in mice, simultaneous expression of two RNR subunits
Names used: ribonucleotide reductase; RNR

Halimi, Y.; Dessau, M.; Pollak, S.; Ast, T.; Erez, T.; Livnat-Levanon, N.; Karniol, B.; Hirsch, J.; Chamovitz, D. COP9 signalosome subunit 7 from Arabidopsis interacts with and regulates the small subunit of ribonucleotide reductase (RNR2) (2011), Plant Mol. Biol., 77, 77-89.
Organisms: Arabidopsis thaliana, Arabidopsis thaliana Col-0
Protein: RNR2A (P50651), TSO2 (Q9LSD0) (RNR2A (P50651): small subunit C of RNR, RNR2a; TSO2 (Q9LSD0): small subunit C of RNR, RNR2tso) [Arabidopsis thaliana, Arabidopsis thaliana Col-0]
Natural substrates and products: the small subunit of RNR2 interacts in planta with the C-terminal section of signalosome protein complex COP9 subunit 7, CSN7, overview [Arabidopsis thaliana, Arabidopsis thaliana Col-0]
Inhibitors (-): signalosome protein complex COP9 (i.e. CSN, is a negative regulator of RNR2 activity in Arabidopsis thaliana. The pleiotropic regulator of plant development and contains eight-subunits, RNR2 binds to the C-terminus of subunit 7, CSN7; i.e. CSN, is a negative regulator of RNR2 activity in Arabidopsis thaliana. The pleiotropic regulator of plant development and contains eight-subunits, RNR2 binds to the C-terminus of subunit 7, CSN7) [Arabidopsis thaliana]
Function: RNR2Tso2 is essential in Col-0 [Arabidopsis thaliana]
Localisation: cytoplasm (the subcellular localization of RNR2 is primarily nuclear in meristematic regions, and cytoplasmic in adult cells. RNR2 is constitutively nuclear in csn7 mutant seedlings) [Arabidopsis thaliana]; nucleus (the subcellular localization of RNR2 is primarily nuclear in meristematic regions, and cytoplasmic in adult cells. RNR2 is constitutively nuclear in csn7 mutant seedlings) [Arabidopsis thaliana]
Source tissue: meristem [Arabidopsis thaliana]; RNR2Tso2 is more prevalent than RNR2A throughout development and in most organs, suggesting that RNR2Tso2 is the predominant RNR2 in Arabidopsis thaliana. RNR2Tso2 levels are more varied than RNR2A levels in response to environmental changes and exposure to chemicals [Arabidopsis thaliana]
Variants: construction of two T-DNA insertion mutants of the RNR2Tso2, inserted within the coding sequence of the second exon of RNR2Tso2. No plants homozygous for the T-DNA allele are detectable for either allele [Arabidopsis thaliana]
Cloning: two-hybrid interaction analysis of CSN7 and RNR2 expressing the vectors under control of the 35S promoter in Nicotiana benthamiana cells, transgenic expression of RNR2 in Arabidopsis thaliana plants [Arabidopsis thaliana]
Purification: recombinant RNR2 from transgenic Arabidopsis thaliana plants by affinity chromatography [Arabidopsis thaliana]
Names used: ribonucleotide reductase [Arabidopsis thaliana]; RNR2 (small subunit of RNR) [Arabidopsis thaliana]